Organism: Mus musculus
Assembly: Homotrimer

Components:
- Col27a1 (Collagen alpha-1(XXVII) chain, UniProt Q5QNQ9), 3 copies

Evidence: biological system reconstruction evidence based on inference from background scientific knowledge used in manual assertion (ECO:0005547)
References: PMID 1916105, PMID 17876790, PMID 29853175

Complex: Collagen type XXVII trimer
Complex Portal accession: CPX-3030
Also called: Type XXVII collagen

Plays a role during the calcification of cartilage and the transition of cartilage to bone.

Properties: Triple-helices consisting of about 1000 amino acids per chain forming a coiled coil structure. Each polypeptide forms a left-handed helix in which every third residue, glycine, comes into the centre of the superhelix.

Gene Ontology: extracellular matrix structural constituent (GO:0005201); collagen type XXVII trimer (GO:1990325)